OptFlux repository model iLC915: Folate biosynthesis
Organism: Komagataella phaffii GS115
17 reactions and 6 genes.

1. 5,6,7,8-Tetrahydrofolate:NADP+ oxidoreductase
   Tetrahydrofolate_C19H23N7O6 + NADP+_C21H29N7O17P3 <=> Dihydrofolate_C19H21N7O6 + NADPH_C21H30N7O17P3 + H+_H  (cytoplasm)
   Genes: PAS_chr1-4_0697

2. 5,6,7,8-Tetrahydrofolate:NAD+ oxidoreductase
   NAD+_C21H28N7O14P2 + Tetrahydrofolate_C19H23N7O6 <=> NADH_C21H29N7O14P2 + Dihydrofolate_C19H21N7O6 + H+_H  (cytoplasm)
   Genes: PAS_chr1-4_0697

3. chorismate:L-glutamine aminotransferase
   Chorismate_C10H10O6 + L-Glutamine_C5H10N2O3 => L-Glutamate_C5H9NO4 + 4-Amino-4-deoxychorismate_C10H11NO5  (cytoplasm)
   Genes: PAS_chr2-2_0075

4. 7,8-dihydropteroate:L-glutamate ligase (ADP-forming)
   Dihydropteroate_C14H14N6O3 + L-Glutamate_C5H9NO4 + ATP_C10H16N5O13P3 => ADP_C10H15N5O10P2 + Dihydrofolate_C19H21N7O6 + Orthophosphate_H3PO4  (cytoplasm)
   Genes: PAS_chr1-4_0009 or PAS_chr4_0196

5. Tetrahydrofolate:L-glutamate gamma-ligase (ADP-forming)
   Tetrahydrofolate_C19H23N7O6 + L-Glutamate_C5H9NO4 + ATP_C10H16N5O13P3 <=> ADP_C10H15N5O10P2 + Orthophosphate_H3PO4 + Tetrahydrofolyl-[Glu](2)_C24H30N8O9  (cytoplasm)
   Genes: PAS_chr4_0196

6. 4-amino-4-deoxychorismate pyruvate-lyase
   4-Amino-4-deoxychorismate_C10H11NO5 => 4-Aminobenzoate_C7H7NO2 + Pyruvate_C3H4O3  (cytoplasm)

7. 2-Amino-4-hydroxy-6-hydroxymethyl-7,8-dihydropteridine:4-
   4-Aminobenzoate_C7H7NO2 + 2-Amino-4-hydroxy-6-hydroxymethyl-7,8-dihydropteridine_C7H9N5O2 => Dihydropteroate_C14H14N6O3 + H2O_H2O  (cytoplasm)
   Genes: PAS_chr2-2_0302

8. 2-Amino-4-hydroxy-6-(erythro-1,2,3-trihydroxypropyl)
   3 H2O_H2O + 2-Amino-4-hydroxy-6-(erythro-1,2,3-trihydroxypropyl)dihydropteridine triphosphate_C9H16N5O13P3 => 3 Orthophosphate_H3PO4 + 2-Amino-4-hydroxy-6-(D-erythro-1,2,3-trihydroxypropyl)-7,8- dihydropteridine_C9H13N5O4  (cytoplasm)

9. 2-Amino-4-hydroxy-6-(D-erythro-1,2,3-trihydroxypropyl)-7,8-
   2-Amino-4-hydroxy-6-(D-erythro-1,2,3-trihydroxypropyl)-7,8- dihydropteridine_C9H13N5O4 => 2-Amino-4-hydroxy-6-hydroxymethyl-7,8-dihydropteridine_C7H9N5O2 + Glycolaldehyde_C2H4O2  (cytoplasm)
   Genes: PAS_chr2-2_0302

10. ATP:2-amino-4-hydroxy-6-hydroxymethyl-7,8-dihydropteridine
   2-Amino-4-hydroxy-6-hydroxymethyl-7,8-dihydropteridine_C7H9N5O2 + ATP_C10H16N5O13P3 => 2-Amino-7,8-dihydro-4-hydroxy-6-(diphosphooxymethyl)pteridine_C7H11N5O8P2 + AMP_C10H14N5O7P  (cytoplasm)
   Genes: PAS_chr2-2_0302

11. 2-Amino-4-hydroxy-6-hydroxymethyl-7,8-dihydropteridine-
   4-Aminobenzoate_C7H7NO2 + 2-Amino-7,8-dihydro-4-hydroxy-6-(diphosphooxymethyl)pteridine_C7H11N5O8P2 => Dihydropteroate_C14H14N6O3 + Diphosphate_P2H4O7  (cytoplasm)
   Genes: PAS_chr2-2_0302

12. GTP 8,9-hydrolase
   H2O_H2O + GTP_C10H16N5O14P3 => Formamidopyrimidine nucleoside triphosphate_C10H18N5O15P3  (cytoplasm)
   Genes: PAS_chr1-1_0062

13. formamidopyrimidine nucleoside triphosphate amidohydrolase
   H2O_H2O + Formamidopyrimidine nucleoside triphosphate_C10H18N5O15P3 => 2,5-Diaminopyrimidine nucleoside triphosphate_C9H18N5O14P3 + Formate_CH2O2  (cytoplasm)
   Genes: PAS_chr1-1_0062

14. 2,5-Diaminopyrimidine nucleoside triphosphate mutase
   2,5-Diaminopyrimidine nucleoside triphosphate_C9H18N5O14P3 => 2,5-Diamino-6-(5'-triphosphoryl-3',4'-trihydroxy-2'-oxopentyl)-amino-4-oxopyrimidine  (cytoplasm)
   Genes: PAS_chr1-1_0062

15. 2-Amino-4-hydroxy-6-(erythro-1,2,3-trihydroxypropyl) dihydropteridine triphosphate hydrolase
   2,5-Diamino-6-(5'-triphosphoryl-3',4'-trihydroxy-2'-oxopentyl)-amino-4-oxopyrimidine => H2O_H2O + 2-Amino-4-hydroxy-6-(erythro-1,2,3-trihydroxypropyl)dihydropteridine triphosphate_C9H16N5O13P3  (cytoplasm)
   Genes: PAS_chr1-1_0062

16. 5,6,7,8-Tetrahydrofolate:NADP+ oxidoreductase
   2 H+_H + Folate_C19H19N7O6 + 2 NADH_C21H29N7O14P2 => Tetrahydrofolate_C19H23N7O6 + 2 NAD+_C21H28N7O14P2  (mitochondria)
   Genes: PAS_chr1-4_0697

17. Dihydrofolate:NAD+ oxidoreductase
   Dihydrofolate_C19H21N7O6 + NAD+_C21H28N7O14P2 <=> H+_H + Folate_C19H19N7O6 + NADH_C21H29N7O14P2  (mitochondria)
   Genes: PAS_chr1-4_0697

Genes: PAS_chr1-4_0009, PAS_chr4_0196, PAS_chr2-2_0302, PAS_chr1-1_0062, PAS_chr1-4_0697, PAS_chr2-2_0075